Reaction: alpha-[3-[(Hydroxymethyl)nitrosoamino]propyl]-3-pyridinemethanol <=> alpha-[3-(Nitrosoamino)propyl]-3-pyridinemethanol + Formaldehyde
KEGG reaction R09432

[Equation]
alpha-[3-[(Hydroxymethyl)nitrosoamino]propyl]-3-pyridinemethanol <=> alpha-[3-(Nitrosoamino)propyl]-3-pyridinemethanol + Formaldehyde

[Compounds]
- Formaldehyde (C00067, CH2O)
- alpha-[3-[(Hydroxymethyl)nitrosoamino]propyl]-3-pyridinemethanol (C19580, C10H15N3O3)
- alpha-[3-(Nitrosoamino)propyl]-3-pyridinemethanol (C19581, C9H13N3O2)

[Substrate-product pairs]
- alpha-[3-[(Hydroxymethyl)nitrosoamino]propyl]-3-pyridinemethanol / alpha-[3-(Nitrosoamino)propyl]-3-pyridinemethanol (RC02533)
- Formaldehyde / alpha-[3-[(Hydroxymethyl)nitrosoamino]propyl]-3-pyridinemethanol (RC02549)

[Pathways]
- Metabolism of xenobiotics by cytochrome P450 (map00980)

[Comment]
- spontaneous
